Mir486 (MGI:MGI:3619423)
Organism: Mus musculus
Type: Gene Ontology causal activity model

Annotated activities:
- Mir486 acts causally upstream of or within cellular response to estrogen stimulus [PMID 18791161]
- Mir486 acts causally upstream of or within cellular response to amino acid stimulus (occurs in liver) [PMID 20548288]
- Mir486 acts causally upstream of or within long-term synaptic potentiation [PMID 25858512]
- Mir486 acts causally upstream of or within cellular response to lipopolysaccharide [PMID 18762567]
Other statements:
- Mir486 (part of RISC complex) [PMID 23185045]